# KLF17 (KLF transcription factor 17)

Organism: Homo sapiens
Source: CollecTRI
Content: signed transcription factor to target gene interactions collected from curated and text-mined resources

Repressed targets (5):
- CCND1 (cyclin D1): ExTRI, NTNU curated; PMID 25111898
- CD44 (CD44 molecule (IN blood group)): ExTRI, NTNU curated; PMID 25111898
- PARK7 (Parkinsonism associated deglycase): ExTRI (sign from the factor's usual mode); PMID 24504364
- SERPINE1 (serpin family E member 1): ExTRI, NTNU curated; PMID 25111898
- TWIST1 (twist family bHLH transcription factor 1): ExTRI, NTNU curated; PMID 24220291
